2-nitrobutanedioate (cpd46604) in ModelSEED biochemistry

formula C4H2NO6, charge -3, mass 161.071; SMILES O=C([O-])C[C-](C(=O)[O-])[N+](=O)[O-]; InChIKey RXQIPIRPZGXNIA-UHFFFAOYSA-L

MetaCyc CPD-24752

Formed in:
- 3 NADPH + 3 O2 + L-Aspartate + H+ => 4 H2O + 3 NADP + 2-nitrobutanedioate (rxn58582)
- NADPH + O2 + (2S)-2-nitrosobutanedioate => H2O + NADP + 2-nitrobutanedioate (rxn59739)
Consumed in:
- H+ + 2-nitrobutanedioate <=> Nitrite + Fumarate (rxn58895)